EC 3.2.2.16: methylthioadenosine nucleosidase (BRENDA) (part 4 of 4)
Reaction: S-methyl-5'-thioadenosine + H2O = S-methyl-5-thio-D-ribose + adenine

Subunits:
- comparison of secondary structures of isozymes AtMTAN1 and AtMTAN2, e.g. of a flexible loop, overview. Active site structures and structure modelling, overview; Arabidopsis thaliana [Park 2009]
- structure comparison of MTAN from Escherichia coli with isozyme AtMTAN from Arabidopsis thaliana, overview; Escherichia coli [Siu 2011]
- structure comparison of isozyme AtMTAN1 with the MTAN from Escherichia coli, overview; Arabidopsis thaliana [Siu 2011]
- x * 34000, SDS-PAGE; Burkholderia thailandensis [Gao 2013]
- dimer (2 * 31000, SDS-PAGE); Lupinus luteus [Guranowski 1983, Guranowski 1981]
- dimer (biologically active dimer, X-ray crystallography); Staphylococcus aureus [Siu 2008b]
- dimer (crystallization data); Arabidopsis thaliana [Park 2006]
- dimer (x-ray crystallography); Arabidopsis thaliana [Siu 2008a]
- homodimer; Staphylococcus aureus [Wang 2014]
- homodimer (2 * 25000, His-tagged enzyme, calculated from amino acid sequence); Brucella melitensis [Kang 2014]
- homodimer (2 * 26030, calculated from amino acid sequence); Escherichia coli [Wang 2012]
- homodimer (x-ray crystallography); Helicobacter pylori [Kim 2014]
- homotrimer (3 * 59500, SDS-PAGE); Glycine max [Cho 2012]
- trimer (3 * 31000, postulated); Homo sapiens [Cacciapuoti 1978]
- trimer (3 * 59500, SDS-PAGE); Glycine max [Cho 2012]

Molecular weight:
- 180000 Da (gel filtration); Glycine max [Cho 2012]
- 25000 Da (2 * 25000, His-tagged enzyme, calculated from amino acid sequence); Brucella melitensis [Kang 2014]
- 25460 Da (electrospray mass spectrometry); Escherichia coli [Lee 2001]
- 26030 Da (2 * 26030, calculated from amino acid sequence); Escherichia coli [Wang 2012]
- 28000 Da (SDS-PAGE); Arabidopsis thaliana [Oh 2008]
- 31000 Da; Escherichia coli [Guranowski 1983, Guranowski 1981]
- 31000 Da (2 * 31000, SDS-PAGE); Lupinus luteus [Guranowski 1983, Guranowski 1981]
- 31000 Da (3 * 31000, postulated); Homo sapiens [Cacciapuoti 1978]
- 34000 Da (x * 34000, SDS-PAGE); Burkholderia thailandensis [Gao 2013]
- 46000 Da (gel filtration); Acetabularia acetabulum [Yamakawa 1979]
- 59500 Da (3 * 59500, SDS-PAGE); Glycine max [Cho 2012]
- 62000 Da; Lupinus luteus [Guranowski 1983]
- 62000 Da (gel filtration); Lupinus luteus [Guranowski 1981]
- 95000 Da (gel filtration); Homo sapiens [Cacciapuoti 1978]

pH optimum:
- 10-12; Mycobacterium tuberculosis [Chen 2012]
- 10-12 (recombinant His-tagged enzyme); Mycobacterium tuberculosis [Chen 2012]
- 6; Arabidopsis thaliana [Siu 2008a]
- 6.8 (50 mM potassium phosphate buffer); Escherichia coli [Guranowski 1981]
- 7 (assay at); Glycine max [Cho 2012]
- 7.5 (assay at); Escherichia coli, Arabidopsis thaliana, Salmonella enterica, Vibrio cholerae serotype O1 [Challand 2009, Siu 2011, Thomas 2012]
- 8; Arabidopsis thaliana [Siu 2008a]
- 8-8.5; Lupinus luteus [Guranowski 1981]
- 8.6; Acetabularia acetabulum [Yamakawa 1979]

pH range:
- 5-8; Burkholderia thailandensis [Gao 2013]
- 6.5-9.5; Lupinus luteus [Guranowski 1981]
- 7.5-9 (Tris-HCl buffer); Acetabularia acetabulum [Yamakawa 1979]

Temperature optimum:
- 25 °C (assay at); Escherichia coli, Salmonella enterica, Vibrio cholerae serotype O1 [Thomas 2012]
- 25-37 °C; Burkholderia thailandensis [Gao 2013]
- 37 °C; Mycobacterium tuberculosis [Chen 2012]
- 37 °C (assay at); Escherichia coli, Glycine max [Challand 2009, Cho 2012]
- 37 °C (recombinant His-tagged enzyme); Mycobacterium tuberculosis [Chen 2012]
- 45 °C; Acetabularia acetabulum [Yamakawa 1979]
- 67 °C; Homo sapiens [Cacciapuoti 1978]

Temperature range:
- 25-37 °C; Burkholderia thailandensis [Gao 2013]
- 30-50 °C (quite stable in this range); Homo sapiens [Cacciapuoti 1978]

pH stability:
- 7.5-12 (recombinant His-tagged enzyme, stable at, denaturation and loss of activity at and below pH 7.0); Mycobacterium tuberculosis [Chen 2012]

Thermal stability:
- the purified recombinant His-tagged enzyme shows a poor thermal stability; Mycobacterium tuberculosis [Chen 2012]
- 30-50 °C (quite stable in this range); Homo sapiens [Cacciapuoti 1978]
- 50 °C (at temperatures above, the activity decreases, heating at 100°C for 3 min results in complete inhibition); Acetabularia acetabulum [Yamakawa 1979]
- 60 °C (the enzyme is rapidly inactivated after exposure for 15 min at 60°C); Escherichia coli [Della Ragione 1985]
- 67 °C (enzyme activity rapidly dropping at temperatures above); Homo sapiens [Cacciapuoti 1978]

Stability:
- enzyme activity stabilized by glutathione; Acetabularia acetabulum [Yamakawa 1979]
- enzyme activity stabilized by L-cysteine; Acetabularia acetabulum [Yamakawa 1979]
- moderately stable; Homo sapiens [Cacciapuoti 1978]

Storage:
- -20°C, 50 mM Bicine buffer, 5% glycerol buffer, stable for at least 3 months, tolerates repeated freezing and thawing; Lupinus luteus [Guranowski 1981]
- -20°C, 50 mM potassium phosphate buffer (pH 7.0), at least 2 months, no significant loss of activity; Escherichia coli [Della Ragione 1985]

Crystal structure:
- apo-enzyme as well as in complex with substrate-and transition-state-analogues 5'-methylthiotubercidin and formycin A, at 2.0-1.8 A resolution. Comparison with isoform MTAN2; Arabidopsis thaliana [Siu 2008a]
- at 1.5 A resolution, comparison with Escherichia coli enzyme structure; Arabidopsis thaliana [Park 2006]
- crystal structure analysis, PDB entry 1Y6Q and PDB entry 1Z5P; Escherichia coli [Thomas 2012]
- crystal structure comparison of MTAN from Escherichia coli with the isozyme AtMTAN1 from Arabidopsis thaliana, overview; Arabidopsis thaliana [Siu 2011]
- enzyme in complex with transition state analogue methylthio-4'-deaza-1'-aza-2'-deoxy-1'-(9-methylene)-immucillin-A. Enzyme forms a dimer with the methylthio group in a flexible hydrophobic pocket; Escherichia coli, Streptococcus pneumoniae [Singh 2006]
- hanging drop vapor diffusion method; Escherichia coli [Lee 2001]
- hanging drop vapor diffusion method, complexed with formycin A and 5'-methylthiotubercidin; Escherichia coli [Lee 2003]
- hanging drop vapor diffusion method, using 0.2 M magnesium chloride, 0.1 M HEPES pH 7.5 and 25% (w/v) PEG 3350 or 0.05 M magnesium chloride hexahydrate, 0.1 M HEPES pH 7.5 and 30% (v/v) PEG-MME 550; Helicobacter pylori [Mishra 2012]
- homology model of structure based on isoform MTAN1; Arabidopsis thaliana [Siu 2008a]
- in complex with 5'-methylthiotubercidin or formycin A, hanging drop vapour diffusion method, in 70 mM sodium acetate trihydrate, pH 4.6, 5.6% (w/v) PEG 4000, 30% (v/v) glycerol; Arabidopsis thaliana [Siu 2008a]
- in complex with But-dadme-imma A, sitting drop vapour diffusion method, with 0.2 M potassium iodide and 20% (w/v) PEG3350; Vibrio cholerae serotype O1 [Gutierrez 2009]
- in complex with its product adenine, hanging drop vapor diffusion method, using 20% (w/v) PEG-1000, 0.1 M phosphate-citrate (pH 4.2) and 0.2 M Li2SO4; Brucella melitensis [Kang 2014]
- in complex with the transition-state analogue formycin A, hanging drop vapour diffusion method, using 50 mM potassium phosphate with 20% (w/v) PEG 8000; Staphylococcus aureus, Escherichia coli [Siu 2008b]
- isozymes AtMTAN1 and AtMTAN2, X-ray diffraction structure determination and analysis at 2.9 A resolution, molecular replacement, modelling; Arabidopsis thaliana [Park 2009]
- purified recombinant wild-type and mutant enzymes, sitting drop vapour diffusion method, mixing of 50 mg/ml protein in 10 mM Tris-HCl, pH 8.0, with 4.0 M NaH2PO4/K2HPO4, pH 7.0, using a 1:1 ratio of protein to mother liquor, X-ray diffraction structure determination and analysis at 1.65-2.11 A resolution, molecular replacement. for the mutant enzymess th following crystallization slutions are used: for E14Q 0.1 M HEPES, pH 7.5, 25% PEG 3350, 0.2 M NaCl, for D199N 0.1 M bis-Tris, pH 5.5, 25% PEG 3350, 0.2 M MgCl2 x 6H2O, and for D199A 0.1 M bis-Tris, pH 6.5, 25% PEG 3350, 0.2 M Li2SO4 xH2O; Helicobacter pylori [Kim 2014]
- sitting drop vapor diffusion method; Vibrio cholerae [Wang 2014]
- sitting drop vapor diffusion method, over 4.0 M NaH2PO4/K2HPO4 pH 7.0; Helicobacter pylori [Kim 2014]
- sitting drop vapor diffusion method, using; Escherichia coli [Wang 2014]

Cloning:
- expressed in Escherichia coli as His-tagged protein; Vibrio cholerae serotype O1 [Gutierrez 2009]
- expressed in Escherichia coli BL21 (DE3) cells; Staphylococcus aureus [Siu 2008b]
- expressed in Escherichia coli BL21 (DE3) Rosetta cells; Helicobacter pylori [Mishra 2012]
- expressed in Escherichia coli BL21 cells and in Nicotiana benthamiana; Arabidopsis thaliana [Oh 2008]
- expressed in Escherichia coli BL21 Codon+ cells; Arabidopsis thaliana [Siu 2008a]
- expressed in Escherichia coli BL21(DE3) cells; Helicobacter pylori, Brucella melitensis, Staphylococcus aureus, Escherichia coli, Vibrio cholerae, Burkholderia thailandensis, Salmonella enterica, Vibrio cholerae serotype O1 [Kim 2014, Kang 2014, Wang 2014, Gao 2013, Thomas 2012]
- expressed in Escherichia coli BL21trxB cells; Mycobacterium tuberculosis [Chen 2012]
- expression in Escherichia coli; Escherichia coli, Streptococcus pneumoniae, Arabidopsis thaliana [Singh 2006, Park 2006]
- gene inactivation/replacement with Escherichia coli pfs gene, cloning of the yrrU gene, PCR amplified; Bacillus subtilis [Sekowska 1999]
- gene mnqB, expression of recombinant His-tagged wild-type and mutant enzymes in Escherichia coli strain BL21 (DE3); Helicobacter pylori [Kim 2014]
- gene RV0091, recombinant expression of active His-tagged enzyme in Escherichia coli strain BL21trxB, optimization of expression method; Mycobacterium tuberculosis [Chen 2012]
- isozyme AtMTAN1, overexpression of the His-tagged enzyme in Escherichia coli strain BL21(DE3); Arabidopsis thaliana [Siu 2011]
- isozymes AtMTAN1 and AtMTAN2, DNA and amino acid sequence determination and analysis, overexpression of isozyme AtMTAN2 in Escherichia coli; Arabidopsis thaliana [Park 2009]
- overexpression of wild-type and mutant His-tagged enzyme in strain BL21(DE3); Escherichia coli [Siu 2011]
- recombinant expression of N-terminally His6-tagged enzyme in Escherichia coli strain BL21 Star(DE3); Escherichia coli, Vibrio cholerae serotype O1 [Thomas 2012]

Purification:
- ammonium sulfate precipitation, acetone precipitation, Sephacryl S-200 gel filtration, DEAE-Sephacel gel filtration, and 5'-AMP-Sepharose column chromatography; Glycine max [Cho 2012]
- ammonium sulfate precipitation, DEAE-Sephadex gel filtration, hydroxyapatite column chromatography, S-formycinylhomocysteine-Sepharose column chromatography, and Sephacryl S-200 gel filtration; Escherichia coli [Della Ragione 1985]
- ammonium sulfate precipitation, nickel affinity column chromatography, and Superdex 200 gel filtration; Brucella melitensis [Kang 2014]
- glutathione-Sepharose column chromatography; Arabidopsis thaliana [Oh 2008]
- His-bind resin column chromatography; Burkholderia thailandensis [Gao 2013]
- HisTrap column chromatography and Superdex 200 gel filtration; Helicobacter pylori [Mishra 2012]
- HisTrap column chromatography and Superdex 75 gel filtration; Helicobacter pylori [Kim 2014]
- homogeneity; Escherichia coli [Lee 2001]
- native enzyme 675.2fold from cotyledons by ammonium sulfate fractionation, acetone precipitation, gel filtration, anion exchange chromatography, and affinity chromatography; Glycine max [Cho 2012]
- Ni-NTA agarose column chromatography; Arabidopsis thaliana [Siu 2008a]
- Ni-NTA agarose column chromatography and Superdex-200 gel filtration; Arabidopsis thaliana [Siu 2008a]
- Ni-NTA column chromatography; Escherichia coli, Vibrio cholerae, Salmonella enterica, Vibrio cholerae serotype O1 [Wang 2014, Thomas 2012]
- Ni-NTA column chromatography and Superdex 200 gel filtration; Staphylococcus aureus [Wang 2014]
- Ni-NTA column chromatography, and gel filtration; Mycobacterium tuberculosis [Chen 2012]
- Ni-NTA Superflow resin column chromatography and Superdex-200 gel filtration; Staphylococcus aureus, Escherichia coli [Siu 2008b]
- recombinant His-tagged enzyme from Escherichia coli strain BL21trxB by nickel affinity chromatography to over 95% purity; Mycobacterium tuberculosis [Chen 2012]
- recombinant His-tagged isozyme AtMTAN1 from Escherichia coli strain BL21(DE3) by nickel affinity chromatography; Arabidopsis thaliana [Siu 2011]
- recombinant His-tagged wild-type and mutant enzymes from Escherichia coli strain BL21 (DE3) by nickel affinity chromatography and gel filtration; Helicobacter pylori [Kim 2014]
- recombinant isozyme AtMTAN2 from Escherichia coli to homogeneity; Arabidopsis thaliana [Park 2009]
- recombinant N-terminally His6-tagged enzyme from Escherichia coli strain BL21 Star(DE3) by nickel affinity chromatography; Escherichia coli, Vibrio cholerae serotype O1 [Thomas 2012]
- recombinant wild-type and mutant His-tagged MTAN from strain BL21(DE3) by nickel affinity chromatography; Escherichia coli [Siu 2011]

Application:
- drug development (the enzyme is a potential target for specific antibiotics); Helicobacter pylori [Kim 2014]
- medicine (potential chemotherapeutic agent); Escherichia coli [Gatel 1996]

Names used:
- 5'-deoxy-5'-methylthioadenosine nucleosidase; Glycine max [Cho 2012]
- 5'-methylthioadenosine nucleosidase; Arabidopsis thaliana, Vibrio cholerae serotype O1, Escherichia coli [Siu 2008a, Gutierrez 2009, Oh 2008, Park 2009, Challand 2009, Waduwara-Jayabahu 2012]
- 5'-methylthioadenosine/S-adenosyl-L-homocysteine nucleosidase; Escherichia coli, Vibrio cholerae [Wang 2014]
- 5'-methylthioadenosine/S-adenosylhomocysteine nucleosidase; Arabidopsis thaliana, Borreliella burgdorferi, Helicobacter pylori, Brucella melitensis, Staphylococcus aureus, Escherichia coli, Neisseria meningitidis, Burkholderia thailandensis, Salmonella enterica, Vibrio cholerae serotype O1, Mycobacterium tuberculosis [Siu 2008a, Cornell 2009, Kim 2014, Kang 2014, Mishra 2012, Wang 2014, Clinch 2012, Gao 2013, Bao 2013, Thomas 2012, Chen 2012, Bao 2015]
- 5-methylthioadenosine nucleosidase; Lupinus luteus, Mycobacterium tuberculosis [Bretes 2011, Chen 2012]
- 5-methylthioadenosine/S-adenosylhomocysteine nucleosidase; Staphylococcus aureus, Escherichia coli, Arabidopsis thaliana [Siu 2008b, Siu 2011]
- 50-methylthioadenosine/S-adenosylhomocysteine nucleosidase; Helicobacter pylori [Kim 2014]
- adoHcy/MTA nucleosidase; Escherichia coli [Della Ragione 1985]
- Bgp protein; Borreliella burgdorferi [Cornell 2009]
- glycosaminoglycan-binding protein; Borreliella burgdorferi [Cornell 2009]
- HpyMqnB; Helicobacter pylori [Kim 2014]
- lupin MeSAdo nucleosidase; Lupinus luteus [Guranowski 1983, Guranowski 1981]
- methylthioadenosine nucleosidase; Helicobacter pylori, Escherichia coli, Vibrio cholerae [Kim 2014, Wang 2014]
- methylthioadenosine/S-adenosylhomocysteine nucleosidase; Borreliella burgdorferi, Staphylococcus aureus, Escherichia coli [Cornell 2009, Bao 2013, Wang 2012]
- MqnB; Helicobacter pylori [Kim 2014]
- MTA nucleosidase; Arabidopsis thaliana, Glycine max [Siu 2008a, Cho 2012, Waduwara-Jayabahu 2012]
- MTA ribohydrolase; Catharanthus roseus [Baxter 1973]
- MTA/SAH nucleosidase; Arabidopsis thaliana, Borreliella burgdorferi, Escherichia coli [Siu 2008a, Cornell 2009, Siu 2011]
- MTAN; Streptococcus pneumoniae, Arabidopsis thaliana, Escherichia coli, Lupinus luteus, Helicobacter pylori, Brucella melitensis, Staphylococcus aureus, Vibrio cholerae, Neisseria meningitidis, Burkholderia thailandensis, Salmonella enterica, Vibrio cholerae serotype O1, Mycobacterium tuberculosis [Singh 2007b, Luo 2008, Oh 2008, Park 2009, Challand 2009, Siu 2011, Bretes 2011, Kim 2014, Kang 2014, Mishra 2012, Wang 2014, Clinch 2012, Gao 2013, Wang 2012, Thomas 2012, Chen 2012]
- MTAN (MTAN is a dual substrate-specific enzyme that irreversibly hydrolyzes the glycosidic bond of 5'-methylthioadenosine or S-adenosyl-L-homocysteine); Staphylococcus aureus, Escherichia coli [Siu 2008b]
- MTAN1; Arabidopsis thaliana [Siu 2008a]
- MTAN2; Arabidopsis thaliana [Siu 2008a]
- MTN; Arabidopsis thaliana [Waduwara-Jayabahu 2012]
- Pfs; Staphylococcus aureus [Bao 2013, Bao 2015]
- Pfs protein; Borreliella burgdorferi [Cornell 2009]
- plant specific MTA nucleosidase; Pisum sativum [Dunn 1994]
- S-adenosylhomocysteine/5'-methylthioadenosine nucleosidase; Escherichia coli [Della Ragione 1985]

References:
[Guranowski 1983] Guranowski, A.B.; Chiang, P.K.; Cantoni, G.L. 5'-Methylthioadenosine nucleosidase(Lupinus luteus seeds) (1983), Methods Enzymol., 94, 365-369.
[Guranowski 1981] Guranowski, A.B.; Chiang, P.K.; Cantoni, G.L. 5'-Methylthioadenosine nucleosidase. Purification and characterization of the enzyme from Lupinus luteus seeds (1981), Eur. J. Biochem., 114, 293-299.
[Yamakawa 1979] Yamakawa, M.; Schweiger, H.G. 5'-Methylthioadenosine nucleosidase, some characteristics of an enzyme from Acetabularia (1979), Dev. Cell Biol., 3, 241-254.
[Cacciapuoti 1978] Cacciapuoti, G.; Oliva, A.; Zappia, V. Studies on phosphate-activated 5'-methylthioadenosine nucleosidase from human placenta (1978), Int. J. Biochem., 9, 35-41.
[Baxter 1973] Baxter, C.; Coscia, C.J. In vitro synthesis of spermidine in the higher plant, Vinca rosea (1973), Biochem. Biophys. Res. Commun., 54, 147-154.
[Dunn 1994] Dunn, S.M.; Bryant, J.A.; Kerr, M.W. A simple spectrophotometric assay for plant 5'-deoxy-5'-methylthioadenosine nucleosidase using xanthine oxidase a coupling enzyme (1994), Phytochem. Anal., 5, 286-290.
[Gatel 1996] Gatel, M.; Muzard, M.; Guillerm, D.; Guillerm, G. Kinetic properties of fluorinated substrate analogues on 5'-methylthioadenosine nucleosidase from Escherichia coli (1996), Eur. J. Med. Chem., 31, 37-41.
[Sekowska 1999] Sekowska, A.; Danchin, A. Identification of yrrU as the methylthioadenosine nucleosidase gene in Bacillus subtilis (1999), DNA Res., 6, 255-264.
[Della Ragione 1985] Della Ragione, F.; Porcelli, M.; Carteni-Farina, M.; Zappia, V. Escherichia coli S-adenosylhomocysteine/5'-methylthioadenosine nucleosidasepurification, substrate specificity and mechanisms of action (1985), Biochem. J., 232, 335-341.
[Lee 2001] Lee, J.E.; Cornell, K.A.; Riscoe, M.K.; Howell, P.L. Expression, purification, crystallization and preliminary X-ray analysis of Escherichia coli 5'-methylthioadenosine/S-adenosylhomocysteine nucleosidase (2001), Acta Crystallogr. Sect. D, 57, 150-152.
[Lee 2003] Lee, J.E.; Cornell, K.A.; Riscoe, M.K.; Howell, P.L. Structure of Escherichia coli 5'-methylthioadenosine/S-adenosylhomocysteine nucleosidase inhibitor complexes provide insight into the conformational changes required for substrate binding and catalysis (2003), J. Biol. Chem., 278, 8761-8770.
[Singh 2006] Singh, V.; Shi, W.; Almo, S.C.; Evans, G.B.; Furneaux, R.H.; Tyler, P.C.; Painter, G.F.; Lenz, D.H.; Mee, S.; Zheng, R.; Schramm, V.L. Structure and inhibition of a quorum sensing target from Streptococcus pneumoniae (2006), Biochemistry, 45, 12929-12941.
[Singh 2007b] Singh, V.; Schramm, V.L. Transition-state analysis of S. pneumoniae 5-methylthioadenosine nucleosidase (2007), J. Am. Chem. Soc., 129, 2783-2795.
[Siu 2008a] Siu, K.K.; Lee, J.E.; Sufrin, J.R.; Moffatt, B.A.; McMillan, M.; Cornell, K.A.; Isom, C.; Howell, P.L. Molecular determinants of substrate specificity in plant 5-methylthioadenosine nucleosidases (2008), J. Mol. Biol., 378, 112-128.
[Park 2006] Park, E.Y.; Oh, S.; Nam, M.J.; Shin, J.S.; Kim, K.; Song, H.K. Crystal structure of 5-methylthioadenosine nucleosidase from Arabidopsis thaliana at 1.5 A resolution (2006), Proteins Struct. Funct. Bioinform., 65, 519-523.
[Siu 2008b] Siu, K.K.; Lee, J.E.; Smith, G.D.; Horvatin-Mrakovcic, C.; Howell, P.L. Structure of Staphylococcus aureus 5-methylthioadenosine/S-adenosylhomocysteine nucleosidase (2008), Acta Crystallogr. Sect. F, 64, 343-350.
[Luo 2008] Luo, M.; Schramm, V.L. Ribosyl geometry in the transition state of Streptococcus pneumoniae methylthioadenosine nucleosidase from the 3'-2H kinetic isotope effect (2008), J. Am. Chem. Soc., 130, 11617-11619.
[Cornell 2009] Cornell, K.A.; Primus, S.; Martinez, J.A.; Parveen, N. Assessment of methylthioadenosine/S-adenosylhomocysteine nucleosidases of Borrelia burgdorferi as targets for novel antimicrobials using a novel high-throughput method (2009), J. Antimicrob. Chemother., 63, 1163-1172.
[Gutierrez 2009] Gutierrez, J.A.; Crowder, T.; Rinaldo-Matthis, A.; Ho, M.C.; Almo, S.C.; Schramm, V.L. Transition state analogs of 5'-methylthioadenosine nucleosidase disrupt quorum sensing (2009), Nat. Chem. Biol., 5, 251-257.
[Oh 2008] Oh, S.I.; Park, J.; Yoon, S.; Kim, Y.; Park, S.; Ryu, M.; Nam, M.J.; Ok, S.H.; Kim, J.K.; Shin, J.S.; Kim, K.N. The Arabidopsis calcium sensor calcineurin B-like 3 inhibits the 5'-methylthioadenosine nucleosidase in a calcium-dependent manner (2008), Plant Physiol., 148, 1883-1896.
[Park 2009] Park, E.Y.; Choi, W.S.; Oh, S.I.; Kim, K.N.; Shin, J.S.; Song, H.K. Biochemical and structural characterization of 5-methylthioadenosine nucleosidases from Arabidopsis thaliana (2009), Biochem. Biophys. Res. Commun., 381, 619-624.
[Challand 2009] Challand, M.R.; Ziegert, T.; Douglas, P.; Wood, R.J.; Kriek, M.; Shaw, N.M.; Roach, P.L. Product inhibition in the radical S-adenosylmethionine family (2009), FEBS Lett., 583, 1358-1362.
[Siu 2011] Siu, K.K.; Asmus, K.; Zhang, A.N.; Horvatin, C.; Li, S.; Liu, T.; Moffatt, B.; Woods, V.L.; Howell, P.L. Mechanism of substrate specificity in 5-methylthioadenosine/S-adenosylhomocysteine nucleosidases (2011), J. Struct. Biol., 173, 86-98.
[Bretes 2011] Bretes, E.; Guranowski, A.; Nuc, K. 5'-methylthioadenosine nucleosidase from yellow lupine (Lupinus luteus): molecular characterization and mutational analysis (2011), Protein Pept. Lett., 18, 817-824.
[Kim 2014] Kim, R.Q.; Offen, W.A.; Davies, G.J.; Stubbs, K.A. Structural enzymology of Helicobacter pylori methylthioadenosine nucleosidase in the futalosine pathway (2014), Acta Crystallogr. Sect. D, 70, 177-185.
[Kang 2014] Kang, X.; Zhao, Y.; Jiang, D.; Li, X.; Wang, X.; Wu, Y.; Chen, Z.; Zhang, X.C. Crystal structure and biochemical studies of Brucella melitensis 5-methylthioadenosine/S-adenosylhomocysteine nucleosidase (2014), Biochem. Biophys. Res. Commun., 446, 965-970.
[Mishra 2012] Mishra, V.; Ronning, D.R. Crystal structures of the Helicobacter pylori MTAN enzyme reveal specific interactions between S-adenosylhomocysteine and the 5-alkylthio binding subsite (2012), Biochemistry, 51, 9763-9772.
[Wang 2014] Wang, S.; Thomas, K.; Schramm, V.L. Catalytic site cooperativity in dimeric methylthioadenosine nucleosidase (2014), Biochemistry, 53, 1527-1535.
[Clinch 2012] Clinch, K.; Evans, G.B.; Froehlich, R.F.; Gulab, S.A.; Gutierrez, J.A.; Mason, J.M.; Schramm, V.L.; Tyler, P.C.; Woolhouse, A.D. Transition state analogue inhibitors of human methylthioadenosine phosphorylase and bacterial methylthioadenosine/S-adenosylhomocysteine nucleosidase incorporating acyclic ribooxacarbenium ion mimics (2012), Bioorg. Med. Chem., 20, 5181-5187.
[Gao 2013] Gao, Q.; Zheng, D.; Yuan, Z. Substrate preference of 5'-methylthioadenosine/S-adenosylhomocysteine nucleosidase in Burkholderia thailandensis (2013), FEMS Microbiol. Lett., 339, 110-116.
[Bao 2013] Bao, Y.; Li, Y.; Jiang, Q.; Zhao, L.; Xue, T.; Hu, B.; Sun, B. Methylthioadenosine/S-adenosylhomocysteine nucleosidase (Pfs) of Staphylococcus aureus is essential for the virulence independent of LuxS/AI-2 system (2013), Int. J. Med. Microbiol., 303, 190-200.
[Wang 2012] Wang, S.; Lim, J.; Thomas, K.; Yan, F.; Angeletti, R.H.; Schramm, V.L. A complex of methylthioadenosine/S-adenosylhomocysteine nucleosidase, transition state analogue, and nucleophilic water identified by mass spectrometry (2012), J. Am. Chem. Soc., 134, 1468-1470.
[Cho 2012] Cho, Y.; Kim, J.; Kim, D. Cobalt-requiring 5'-deoxy-5'-methylthioadenosine nucleosidase from soybean (Glycine max) cotyledon (2012), J. Plant Biochem. Biotechnol., 21, 113-116.
[Thomas 2012] Thomas, K.; Haapalainen, A.M.; Burgos, E.S.; Evans, G.B.; Tyler, P.C.; Gulab, S.; Guan, R.; Schramm, V.L. Femtomolar inhibitors bind to 5'-methylthioadenosine nucleosidases with favorable enthalpy and entropy (2012), Biochemistry, 51, 7541-7550.
[Chen 2012] Chen, H.; Yang, H.; Hu, Z.; Yang, H.; Ma, H.; Gao, S.; Guo, Q.; Bai, W.; Qin, L.; Li, L. Prokaryotic expression and activity analysis of 5'-methylthioadenosine nucleosidase in Mycobacterium tuberculosis (2012), Chin. J. Microbiol. Immunol., 32, 589-594.
[Bao 2015] Bao, Y.; Zhang, X.; Jiang, Q.; Xue, T.; Sun, B. Pfs promotes autolysis-dependent release of eDNA and biofilm formation in Staphylococcus aureus (2015), Med. Microbiol. Immunol., 204, 215-226.
[Waduwara-Jayabahu 2012] Waduwara-Jayabahu, I.; Oppermann, Y.; Wirtz, M.; Hull, Z.T.; Schoor, S.; Plotnikov, A.N.; Hell, R.; Sauter, M.; Moffatt, B.A. Recycling of methylthioadenosine is essential for normal vascular development and reproduction in Arabidopsis (2012), Plant Physiol., 158, 1728-1744.